MNXR118843: reaction in the MetaNetX namespace

Reaction: diphosphate + L-tyrosine-S-[NovH protein] + AMP = a NovH peptidyl-carrier protein + ATP + L-tyrosine
Mass and charge balanced.
Compounds:
- diphosphate (MNXM11; chebi:33019), HO7P2, charge -3, SMILES [H]OP(=O)([O-])OP(=O)([O-])[O-]
- L-tyrosine-S-[NovH protein] (MNXM148321; metacycM:Tyr-S-NovH), C23H35N4O10PS*2, charge 0, SMILES [*]N[C@@H](COP(=O)([O-])OCC(C)(C)[C@@H](O)C(=O)NCCC(=O)NCCSC(=O)[C@@H]([NH3+])CC1=CC=C(O)C=C1)C([*])=O
- AMP (MNXM728294; chebi:456215), C10H12N5O7P, charge -2, SMILES NC1=NC=NC2=C1N=CN2[C@@H]1O[C@H](COP(=O)([O-])[O-])[C@@H](O)[C@H]1O
- a NovH peptidyl-carrier protein (MNXM147995; metacycM:NovH-proteins), C14H25N3O8PS*2, charge -1, SMILES [*]N[C@@H](COP(=O)([O-])OCC(C)(C)[C@@H](O)C(=O)NCCC(=O)NCCS)C([*])=O
- ATP (MNXM3; chebi:30616), C10H12N5O13P3, charge -4, SMILES NC1=NC=NC2=C1N=CN2[C@@H]1O[C@H](COP(=O)([O-])OP(=O)([O-])OP(=O)([O-])[O-])[C@@H](O)[C@H]1O
- L-tyrosine (MNXM76; chebi:58315), C9H11NO3, charge 0, SMILES [NH3+][C@@H](CC1=CC=C(O)C=C1)C(=O)[O-]

The same reaction in each source database:
- MetaCyc RXN-14666: a NovH peptidyl-carrier protein + L-tyrosine + ATP => L-tyrosine-S-[NovH protein] + AMP + diphosphate
